Relations of Homo sapiens CDC73 in PhosphoSitePlus, through Pathway Commons

CDC73 has its phosphorylation controlled by ABL1 [PMID 21726809, 25159151]; MAPK1 [PMID 35551175].